A KEGG ortholog group

Reactions catalysed:
- 5'-Methylthioadenosine + Orthophosphate <=> Adenine + S-Methyl-5-thio-D-ribose 1-phosphate (R01402)

Pathways:
- Cysteine and methionine metabolism (map00270)
- Metabolic pathways (map01100)

Modules:
- Methionine salvage pathway (M00034)

Diseases:
- Diaphyseal medullary stenosis with malignant fibrous histiocytoma (H02735)

Functional classification:
- Enzymes > 2. Transferases > 2.4  Glycosyltransferases > 2.4.2  Pentosyltransferases > 2.4.2.28  S-methyl-5'-thioadenosine phosphorylase

Name of this ortholog: 5'-methylthioadenosine phosphorylase
KEGG ortholog K00772
Symbol: mtaP, MTAP
EC: 2.4.2.28

Genes in model organisms:
- Homo sapiens (human): MTAP
- Mus musculus (house mouse): Mtap
- Drosophila melanogaster (fruit fly): CG31115, Mtap
- Caenorhabditis elegans (nematode): B0228.7
- Saccharomyces cerevisiae (budding yeast): MEU1
- Rattus norvegicus (rat): Mtap
- Danio rerio (zebrafish): mtap
- Schizosaccharomyces pombe (fission yeast): mta1
- Mycobacterium tuberculosis H37Rv: Rv0535
- Synechocystis sp. PCC 6803: sll0135

Cross-references:
- COG: COG0005
- GO: 0017061

References:
- Garbers DL. Demonstration of 5'-methylthioadenosine phosphorylase activity in various rat tissues. Some properties of the enzyme from rat lung. Biochim Biophys Acta 523:82-93 (1978) PMID:415762
